RTCA (Homo sapiens): relations recorded in Comparative Toxicogenomics Database
This database curates links between chemicals and genes. Its gene-to-gene pairs are inferred by rule, often only because both genes are linked to the same chemical, so the cited papers may not show a direct effect.

RTCA has its state changed by OGA.
RTCA is affected by 2,4-dibromophenyl 2,4,6-tribromophenyl ether [PMID 31675489]; 2-methylcholine [PMID 21179406]; Arsenic [PMID 25304211]; Bisphenol B [PMID 34186270]; Copper [PMID 20971185]; N(alpha)-methyl-L-tryptophan [PMID 31054353]; Resveratrol [PMID 23557933]; acrylamide [PMID 32763439]; all-trans-retinoic acid [PMID 33167477]; benzo[a]pyrene diol epoxide I [PMID 19150397]; bisphenol A [PMID 21786754, 30903817]; cobalt dichloride [PMID 19320972, 19376846]; copper(II) sulfate [PMID 19549813]; cyclosporin A [PMID 20106945, 25562108]; dicrotophos [PMID 28302478]; doxorubicin [PMID 29803840]; enzyme inhibitor [PMID 23301498]; isotretinoin [PMID 20436886]; ivermectin [PMID 32959892]; quercetin [PMID 21632981]; valproic acid [PMID 17963808, 23179753, 25064622, 25979313, 27188386].